Smarcc1: innate immunity interactions
Curated in InnateDB. Organism: Mus musculus.

Complex of 4 interactors (physical association). anti tag coimmunoprecipitation, stem cell, PMID 18809673
Ifng interacts with Smarcc1 (physical association; Ifng dna). chromatin immunoprecipitation assays, T cell, spleen, PMID 17583733